A KEGG ortholog group

## Functional classification
* KEGG Orthology (KO) > Brite Hierarchies > Protein families: metabolism > Peptidases and inhibitors
* KEGG Orthology (KO) > Brite Hierarchies > Protein families: genetic information processing > Chaperones and folding catalysts
* Peptidases and inhibitors > Metallo peptidases > Family M41: FtsH endopeptidase family
* Chaperones and folding catalysts > Other chaperones and cochaperones > AAA proteases

This ortholog is cell division protease FtsH.
KEGG ortholog K03798
Symbol: ftsH, hflB
EC: 3.4.24.-

## Genes in model organisms
* Arabidopsis thaliana (thale cress): FTSH8, FTSH1, FTSH12, VAR2, ftsh7, FTSH6, VAR1, ftsh9
* Escherichia coli K-12 MG1655: ftsH
* Bacillus subtilis subsp. subtilis 168: ftsH
* Oryza sativa japonica (Japanese rice): FTSH7, FTSH6, FTSH2, FTSH1
* Mycobacterium tuberculosis H37Rv: ftsH
* Pseudomonas aeruginosa PAO1: ftsH
* Synechocystis sp. PCC 6803: ftsH

## Cross-references
* COG: COG0465

## References
* Chen M et al. Mutations in the Arabidopsis VAR2 locus cause leaf variegation due to the loss of a chloroplast FtsH protease. Plant J 22:303-13 (2000) doi:10.1046/j.1365-313x.2000.00738.x
* Mann NH et al. Involvement of an FtsH homologue in the assembly of functional photosystem I in the cyanobacterium Synechocystis sp. PCC 6803. FEBS Lett 479:72-7 (2000) PMID:10940391 [Synechocystis]
* Errington J et al. Cytokinesis in bacteria. Microbiol Mol Biol Rev 67:52-65, table of contents (2003) doi:10.1128/MMBR.67.1.52-65.2003
